# HDAC6 (histone deacetylase 6)

Organism: Homo sapiens
Source: PhosphoSitePlus regulatory sites

Modified sites with a known effect (7):
- S22 phosphorylation: RSRQNPQsPPQDSSV | function: molecular association, regulation; acetylation; enzymatic activity, induced | protein binding: Tau (induced); SNCA (induced) | PMID 31363957; 32655357
- S43 phosphorylation: KKGAVPRsIPNLAEV | function: molecular association, regulation | process: cell motility, induced | protein binding: PIN1 (induced) | note: nteraction of HDAC6 with Pin1 mediates cell motility | PMID 30443180
- K116 ubiquitylation: PERLHAIkEQLIQEG | domain Hist_deacetyl | function: protein degradation; ubiquitination | process: carcinogenesis, induced; DNA repair, induced; cell growth, induced | note: cancer cell resistance to DNA-damage | PMID 37503842
- S412 phosphorylation: DPCPMLEsPGAPCRS | function: molecular association, regulation | process: cell motility, induced | protein binding: PIN1 (induced) | note: nteraction of HDAC6 with Pin1 mediates cell motility | PMID 30443180
- S458 phosphorylation: EEDNVEEsEEEGPWE | function: molecular association, regulation; intracellular localization | process: autophagy, induced; chromatin organization, altered; apoptosis, inhibited; cytoskeletal reorganization | protein binding: DNAH1 (induced) | note: chromatin condensation, induces tubulin deacetylation and increase aggresomes | PMID 21486957
- Y570 phosphorylation: SSNFDSIyICPSTFA | domain Hist_deacetyl | function: enzymatic activity, inhibited | PMID 20029029
- S1035 phosphorylation: DHQTPPTsPVQGTTP | function: enzymatic activity, induced | process: cell motility, induced | PMID 24089523

Protein type: DEACETYLASE; Deacetylase; EC 3.5.1.98; Nuclear receptor co-regulator; Ubiquitin conjugating system
UniProt: Q9UBN7
